Ortholog: sulfur reductase molybdopterin subunit
KEGG ortholog K17219
Symbol: sreA

[Reactions catalysed]
- Sulfur + Reduced acceptor <=> Hydrogen sulfide + Acceptor (R03533)

[Pathways]
- Sulfur metabolism (map00920)
- Metabolic pathways (map01100)
- Microbial metabolism in diverse environments (map01120)
- Sulfur cycle (map01320)

[Modules]
- Sulfur reduction, sulfur => sulfide (M00986)

[Cross-references]
- COG: COG0243

[References]
- Laska S et al. Membrane-bound hydrogenase and sulfur reductase of the hyperthermophilic and acidophilic archaeon Acidianus ambivalens. Microbiology 149:2357-71 (2003) doi:10.1099/mic.0.26455-0
